Riboflavin biosynthesis and utilization in mycobacteria
Modulation of riboflavin biosynthesis and utilization in mycobacteria. Melissa D. Chengalroyen, et al. bioRxiv. 2023 Aug 30 [revised 2023 Sep 10]:2023.08.30.555301. PMC10491194, F1

Proposed RF pathway in mycobacteria. (A) Genomic context of RF pathway genes in Msm and Mtb. Homologs are shown in the same colour. (B) The proposed RF pathway in mycobacteria inferred from B. subtilis. Step 1. The bifunctional GTP cyclohydrolase II/ DHBP synthase, RibA2 catalyzes the first steps of the pathway by converting two molecules of ribulose-5-P, emanating from purine metabolism (solid black arrows) and one GTP molecule derived from the pentose phosphate route (dashed black arrows), to their respective products, 3,4-dihydroxyl-2-butanone 4-phosphate (3,4-DHBP) and 2,5-diamino-6-(5-phospho-D-ribosylamino)-pyrimidin-4(3H)-one (DARP) (18). Steps 2 and 3. DARP is deaminated by the bifunctional RF deaminase/ 5-amino-6-(5-phosphoribosylamino) uracil reductase RibG to 5-amino-6-(5’-phospho-ribitylamino)-uracil (ARPP) and dephosphorylated by an unknown phosphatase to produce 5-amino-6-D-ribitylaminouracil (5-A-RU). Step 4. The products from the two pathways, 3,4-DHBP and 5-A-RU converge and are condensed by lumazine synthase, RibH, yielding 6,7-dimethyl-8-ribityllumazine (DMRL). Step 5. The RF synthase, RibC, through a dismutation reaction, converts two molecules of DMRL to RF and 5-A-RU (which feeds back into the cycle). Step 6. RF is converted to FMN and FAD through by the bifunctional kinase/ FAD synthetase, RibF (). Step 7. Through distinct enzymatic reactions mediated by FbiC, FbiB and FbiA, 5-A-RU can also be converted to F420 (). DMRL and its derivatives can act as MAIT cell activators. Additionally, 5-A-RU also has the capacity to interact with molecules from specific pathways to produce MAIT cell modulators (grey dashed line).

Candidate Homo sapiens genes, from OCR of the figure and alias matching: PRB3, SRGN, MT1JP, NCAPG2, MTG1, ANKRD23, ANKRD2, FMN1, BRCA2, FANCD2, PSEN1
